Organism: Homo sapiens
Assembly: Heterodimer

Components:
1. CMKLR2 (Chemerin-like receptor 2, UniProt P46091), 1 copy
2. RARRES2 (Retinoic acid receptor responder protein 2, UniProt Q99969), 1 copy

Evidence: biological system reconstruction evidence based on inference from background scientific knowledge used in manual assertion (ECO:0005547)
References: PMID 39616240, PMID 39752296, PMID 35875143, PMID 39466725

Complex: Chemerin-CMKLR2 receptor-ligand complex
Complex Portal accession: CPX-26542
Also called: TIG2-CMKLR2 receptor complex; Chemerin-GPR1 receptor complex

Chemotactic adipokine-receptor-ligand complex which displays chemotactic activity towards a subset of leukocytes. Receptor-ligand binding activates G protein and ARRB1 (P49407) signalling, initiating secondary messenger pathways including the MAPK pathway playing crucial roles in adipogenesis and inflammation. Also implicated in the regulation of several immune-metabolic processes and diseases including, obesity, diabetes, Alzheimer's disease, multiple sclreosis and cancer. Chemerin moderates its function through the canonical CMKLR1 (CPX-26541) receptor, but it also effects its functions through the CMKLR2 receptor (this complex). Despite the high sequence identity shared by the two receptors, their signalling properties and biological functions are distinct. CMKLR2 can be activated by binding to chemerin but with a lower potency than CMKLR1, and ARRB1 recruitment by CMKLR2 is of a smaller maginute than CMKLR1. Levels of Chemerin and its processing is thought to correlate with insulin resistance and higher Chemerin levels suspected in patients with type 2 Diabetes.

Properties: Chemerin interacts with its receptor at multiple points. Chemerin exhibits chemokine-like reverse binding with an N-terminal core region and a C-terminal loop for receptor activation, which is the mirror image of a canonical chemokine that uses both its N-terminal for receptor activation and C-terminal as core regions. CMKLR2 and CMKLR1 both possess a well-defined ligand binding pocket within their helical bundle but the overall ligand-receptor structures differ due to the relative orientation between Chemerin's core region and the respective receptor's helical bundle.

Gene Ontology: G protein-coupled peptide receptor activity (GO:0008528); regulation of inflammatory response (GO:0050727); G protein-coupled receptor complex (GO:0097648)